An enzyme

[Reaction]
  P1,P4-bis(5'-adenosyl) tetraphosphate + H2O = 2 ADP

[Reactions in KEGG]
  P1,P4-Bis(5'-adenosyl)tetraphosphate + H2O <=> 2 ADP (R00125)

[Substrates]
  P1,P4-bis(5'-adenosyl) tetraphosphate; H2O

[Products]
  ADP

[Pathways]
  Purine metabolism (map00230)
  Metabolic pathways (map01100)

This enzyme is bis(5'-nucleosyl)-tetraphosphatase (symmetrical).
EC 3.6.1.41
Class: Hydrolases > Acting on acid anhydrides > In phosphorus-containing anhydrides
Systematic name: P1,P4-bis(5'-nucleosyl)-tetraphosphate nucleosidebisphosphohydrolase
Also called: diadenosinetetraphosphatase (symmetrical); dinucleosidetetraphosphatasee (symmetrical); symmetrical diadenosine tetraphosphate hydrolase; adenosine tetraphosphate phosphodiesterase; Ap4A hydrolase; bis(5'-adenosyl) tetraphosphatase; diadenosine tetraphosphate hydrolase; diadenosine polyphosphate hydrolase; diadenosine 5',5'''-P1,P4-tetraphosphatase; diadenosinetetraphosphatase (symmetrical); 1-P,4-P-bis(5'-nucleosyl)-tetraphosphate nucleosidebisphosphohydrolase

[Comment]
  Also acts on bis(5'-guanosyl) tetraphosphate and bis(5'-adenosyl) pentaphosphate and, more slowly, on some other polyphosphates, forming a nucleoside bisphosphate as one product in all cases [cf. EC 3.6.1.17 bis(5'-nucleosyl)-tetraphosphatase (asymmetrical)].

[Orthologs]
  bis(5'-nucleosyl)-tetraphosphatase (symmetrical) (apaH, K01525): E. coli apaH
  bis(5'-nucleosyl)-tetraphosphatase (symmetrical) (yqeK, K28933)

[History]
  EC 3.6.1.41 created 1986

[References]
  Barnes LD and Culver CA. Isolation and characterization of diadenosine 5',5"'-P1,P4-tetraphosphate pyrophosphohydrolase from Physarum polycephalum. Biochemistry 21:6123-8 (1982) PMID:6295456
  Guranowski A et al. Catabolism of diadenosine 5',5"'-P1,P4-tetraphosphate in procaryotes. Purification and properties of diadenosine 5',5"'-P1,P4-tetraphosphate (symmetrical) pyrophosphohydrolase from Escherichia coli K12. J Biol Chem 258:14784-9 (1983) PMID:6317672
